Alpinia oxyphylla fruit extract
organism not stated, Comparative Toxicogenomics Database, MeSH C442779

Effects on cell and tissue processes:
- Alpinia oxyphylla fruit extract inhibits the reaction [APP protein results in increased cell death], in Neurons, Cells, Cultured (PMID 15022167)
